Pathway: IMP biosynthesis via de novo pathway
Organism: Chlorobium limicola (strain DSM 245 / NBRC 103803 / 6330)

Class: Purine metabolism

Sub-pathway: 5-amino-1-(5-phospho-D-ribosyl)imidazole-4-carboxamide from 5-amino-1-(5-phospho-D-ribosyl)imidazole-4-carboxylate
Step 1 of 2: Phosphoribosylaminoimidazole-succinocarboxamide synthase, gene purC (Clim_1182), UniProt B3ECH5, EC 6.3.2.6
  5-amino-1-(5-phospho-D-ribosyl)imidazole-4-carboxylate + L-aspartate + ATP = (2S)-2-[5-amino-1-(5-phospho-beta-D-ribosyl)imidazole-4-carboxamido]succinate + ADP + phosphate + 2 H(+) [RHEA:22628]
  Evidence for the pathway: by sequence model

Sub-pathway: 5-formamido-1-(5-phospho-D-ribosyl)imidazole-4-carboxamide from 5-amino-1-(5-phospho-D-ribosyl)imidazole-4-carboxamide (10-formyl THF route)
Step 1 of 1: Bifunctional purine biosynthesis protein PurH, gene purH (Clim_1749), UniProt B3EEI0, EC 2.1.2.3, 3.5.4.10
  (6R)-10-formyltetrahydrofolate + 5-amino-1-(5-phospho-beta-D-ribosyl)imidazole-4-carboxamide = 5-formamido-1-(5-phospho-D-ribosyl)imidazole-4-carboxamide + (6S)-5,6,7,8-tetrahydrofolate [RHEA:22192]
  IMP + H2O = 5-formamido-1-(5-phospho-D-ribosyl)imidazole-4-carboxamide [RHEA:18445]
  Evidence for the pathway: by sequence model

Sub-pathway: IMP from 5-formamido-1-(5-phospho-D-ribosyl)imidazole-4-carboxamide
Step 1 of 1: Bifunctional purine biosynthesis protein PurH, gene purH (Clim_1749), UniProt B3EEI0, EC 2.1.2.3, 3.5.4.10
  (6R)-10-formyltetrahydrofolate + 5-amino-1-(5-phospho-beta-D-ribosyl)imidazole-4-carboxamide = 5-formamido-1-(5-phospho-D-ribosyl)imidazole-4-carboxamide + (6S)-5,6,7,8-tetrahydrofolate [RHEA:22192]
  IMP + H2O = 5-formamido-1-(5-phospho-D-ribosyl)imidazole-4-carboxamide [RHEA:18445]
  Evidence for the pathway: by sequence model
